flagellar biosynthetic protein FliQ (fliQ, PA1447)

Organism: Pseudomonas aeruginosa PAO1
Location: Cytoplasmic Membrane
General function: protein secretion